Pathway figure: Signalling pathways in the TLR response
Paper: The synergistic effects of combining TLR ligand based adjuvants on the cytokine response are dependent upon p38/JNK signalling. Lucia Fischetti, et al. Cytokine. 2017 Nov;99:287-296. PMC6169299, F8
Text mining of the figure suggests these Homo sapiens genes: CD14, CCL5, CCL3, TLR4, MYD88, CCL4, IRAK1, CD40, CD80, IRF7, CXCL10, TLR8, TLR7, CXCL9, IRF3, TLR3, TRAF3, TBK1
Text mining of the figure suggests these Mus musculus genes: Cd14, Ccl5, Ccl3, Tlr4, Myd88, Ccl4, Irak1, Cd40, Cd80, Irf7, Cxcl10, Tlr8, Tlr7, Cxcl9, Irf3, Tlr3, Traf3, Tbk1

Caption: Signalling cascade from KEGG pathway has04620, redrawn using VANTED software.
